FACIT
Organism: Homo sapiens
Source: Matrisome, subsubclass

Members (32):
A6NCT7, A6PVD9, B1AKJ3, B7ZBI4, B7ZBI5, COL12A1, COL14A1, COL16A1, COL19A1, COL20A1, COL21A1, COL22A1, COL9A1, COL9A2, COL9A3, D6RGG3, H0Y409, H0Y4C9, H0Y4P7, H0Y5N9, H0Y991, H0YAX7, H0YBB2, H0YDH6, H7BY97, H7BZL8, H7C3F0, J3QT75, J3QT83, Q4G0W3, Q4VXW1, Q5JVU1